Organism: Mus musculus
Source: PhosphoSitePlus regulatory sites

Modified sites with a known effect (2):
- T203 phosphorylation: HDHTGFLtEYVATRW | domain Pkinase | function: intracellular localization; enzymatic activity, induced | process: cell cycle regulation; carcinogenesis, induced; carcinogenesis, inhibited; apoptosis, induced; cell motility, induced; cell growth, inhibited; cell motility, inhibited; transcription, induced; signaling pathway regulation; transcription, altered; neural plasticity; cell growth, induced; apoptosis, inhibited; cytoskeletal reorganization; transcription, inhibited | PMID 10867029; 11934884; 12446705; 1518847; 15788406; 15975986; 19004831; 21562256; 21706057; 21813649; 21887248; 21917714; 25584415; 33288902; 34118691; 34191798; 34520454; 34617326; 35085550; 35857631; 36070687; 36088505; 36310322; 36733497; 36736425; 37160873; 37185776; 37430253
- Y205 phosphorylation: HTGFLTEyVATRWYR | domain Pkinase | function: intracellular localization; enzymatic activity, induced | process: cell cycle regulation; carcinogenesis, induced; carcinogenesis, inhibited; apoptosis, induced; cell motility, induced; cell growth, inhibited; cell motility, inhibited; transcription, induced; signaling pathway regulation; transcription, altered; neural plasticity; cell growth, induced; apoptosis, inhibited; cytoskeletal reorganization; transcription, inhibited | PMID 10867029; 11934884; 12446705; 15788406; 15975986; 16103085; 19004831; 21562256; 21706057; 21813649; 21887248; 21917714; 25584415; 33288902; 34118691; 34191798; 34520454; 34617326; 35085550; 35857631; 36070687; 36088505; 36310322; 36733497; 36736425; 37160873; 37185776; 37430253

Protein: Mapk3 (mitogen-activated protein kinase 3)
Protein type: EC 2.7.11.24; KINASE; Kinase, protein; Protein kinase, CMGC; Protein kinase, Ser/Thr (non-receptor)
UniProt: Q63844
